# Gng3
Organism: Mus musculus
Protein name: Guanine nucleotide-binding protein G(I)/G(S)/G(O) subunit gamma-3

Receptors in cell-cell communication lists:
- Kcnj6 (G protein-activated inward rectifier potassium channel 2): listed by CellTalkDB; PMID 27074662